EC 3.1.3.4: phosphatidate phosphatase (BRENDA) (part 14 of 14)
Reaction: a 1,2-diacylglycerol 3-phosphate + H2O = a 1,2-diacyl-sn-glycerol + phosphate

Names used (continued):
- plasticity related gene 3; Homo sapiens [Brindley 2004]
- plasticity related gene 4; Homo sapiens [Brindley 2004]
- presqualene diphosphate phosphatase; Homo sapiens [Theofilopoulos 2008]
- PRG-1; Homo sapiens [Brindley 2004]
- PRG-1 (plasticity-related gene-1); Mus musculus, Homo sapiens, Rattus norvegicus [Pyne 2004]
- PRG-3; Homo sapiens [Brindley 2004]
- PRG3; Homo sapiens [Sigal 2007]
- RHA1_ro00075; Rhodococcus jostii [Hernandez 2015]
- SCO1102; Streptomyces coelicolor [Comba 2013]
- SCO1753; Streptomyces coelicolor [Comba 2013]
- SMP2; Saccharomyces cerevisiae [Donkor 2007, Carman 2009b]
- SMP2 (formerly); Saccharomyces cerevisiae [Han 2006]
- type 2b phosphatidic acid phosphatase; Homo sapiens [Ishikawa 2000]
- wun; Drosophila melanogaster [Brindley 2009b, Renault 2010]
- wun2; Drosophila melanogaster [Brindley 2009b, Renault 2010]
- WunD; Drosophila melanogaster [Burnett 2004]
- Wunen; Drosophila melanogaster [Burnett 2004, Brindley 2004, Pyne 2004, Pyne 2009, Brindley 2009b, Renault 2010]
- wunen-2; Drosophila melanogaster [Pyne 2009]
- Wunen2; Drosophila melanogaster [Brindley 2004, Pyne 2004]

References:
[Ishikawa 2000] Ishikawa, T.; Kai, M.; Wada, I.; Kanoh, H. Cell surface activities of the human type 2b phosphatidic acid phosphatase (2000), J. Biochem., 127, 645-651.
[Burnett 2004] Burnett, C.; Makridou, P.; Hewlett, L.; Howard, K. Lipid phosphate phosphatases dimerise, but this interaction is not required for in vivo activity (2004), BMC Biochem., 5, 2.
[Han 2006] Han, G.S.; Wu, W.I.; Carman, G.M. The Saccharomyces cerevisiae lipin homologue is a Mg2+-dependent phosphatidate phosphatase enzyme (2006), J. Biol. Chem., 281, 9210-9218.
[Brindley 2004] Brindley, D.N. Lipid phosphate phosphatases and related proteins: signaling functions in development, cell division, and cancer (2004), J. Cell. Biochem., 92, 900-912.
[Pyne 2004] Pyne, S.; Kong, K.C.; Darroch, P.I. Lysophosphatidic acid and sphingosine 1-phosphate biology: the role of lipid phosphate phosphatases (2004), Semin. Cell Dev. Biol., 15, 491-501.
[Donkor 2007] Donkor, J.; Sariahmetoglu, M.; Dewald, J.; Brindley, D.N.; Reue, K. Three mammalian lipins act as phosphatidate phosphatases with distinct tissue expression patterns (2007), J. Biol. Chem., 282, 3450-3457.
[Sigal 2007] Sigal, Y.J.; Quintero, O.A.; Cheney, R.E.; Morris, A.J. Cdc42 and ARP2/3-independent regulation of filopodia by an integral membrane lipid-phosphatase-related protein (2007), J. Cell Sci., 120, 340-352.
[Theofilopoulos 2008] Theofilopoulos, S.; Lykidis, A.; Leondaritis, G.; Mangoura, D. Novel function of the human presqualene diphosphate phosphatase as a type II phosphatidate phosphatase in phosphatidylcholine and triacylglyceride biosynthesis pathways (2008), Biochim. Biophys. Acta, 1781, 731-742.
[Pyne 2009] Pyne, S.; Lee, S.C.; Long, J.; Pyne, N.J. Role of sphingosine kinases and lipid phosphate phosphatases in regulating spatial sphingosine 1-phosphate signalling in health and disease (2009), Cell. Signal., 21, 14-21.
[Brindley 2009b] Brindley, D.N.; Pilquil, C. Lipid phosphate phosphatases and signaling (2009), J. Lipid Res., 50 Suppl, S225-S230.
[Renault 2010] Renault, A.D.; Kunwar, P.S.; Lehmann, R. Lipid phosphate phosphatase activity regulates dispersal and bilateral sorting of embryonic germ cells in Drosophila (2010), Development, 137, 1815-1823.
[Hernandez 2015] Hernandez, M.A.; Comba, S.; Arabolaza, A.; Gramajo, H.; Alvarez, H.M. Overexpression of a phosphatidic acid phosphatase type 2 leads to an increase in triacylglycerol production in oleaginous Rhodococcus strains (2015), Appl. Microbiol. Biotechnol., 99, 2191-2207.
[Comba 2013] Comba, S.; Menendez-Bravo, S.; Arabolaza, A.; Gramajo, H. Identification and physiological characterization of phosphatidic acid phosphatase enzymes involved in triacylglycerol biosynthesis in Streptomyces coelicolor (2013), Microb. Cell Fact., 12, 0009.
[Carman 2009b] Carman, G.M.; Han, G.S. Phosphatidic acid phosphatase, a key enzyme in the regulation of lipid synthesis (2009), J. Biol. Chem., 284, 2593-2597 .